SDC1
Type: protein
Organism: Homo sapiens
Identifier: P18827
Protein name: Syndecan-1

Curated causal relations that act on it:
1. MDK (Midkine) up-regulates the activity of SDC1 by binding.
  Evidence (PMID 41570933; Homo sapiens): Syndecans are transmembrane HSPGs that act as co-receptors for MDK, facilitating clustering with other signaling partners such as LRP1 or integrins. Syndecan-1 is critical for cell–matrix interaction and angiogenesis, and in the TME, the MDK–SDC1 complex enhances fibroblast activation, ECM deposition, and metastatic invasion
2. TNC (Tenascin) up-regulates the activity of SDC1 by binding.
  Evidence (PMID 19838819; Homo sapiens): Cells can interact with tenascin-C via cell-surface receptors including integrins α2β1,α7β1, α9β1 and αvβ3, syndecans 1 and 4, annexin II, and epidermal growth factor receptor (EGFR) amongst others (Fig. 1, Table 1).